EC 1.14.12.1: anthranilate 1,2-dioxygenase (deaminating, decarboxylating) (BRENDA)
Reaction: anthranilate + NAD(P)H + H+ + O2 = catechol + CO2 + NAD(P)+ + NH3
Class: Oxidoreductases > Acting on paired donors, with incorporation or reduction of molecular oxygen > With NADH or NADPH as one donor, and incorporation of two atoms of oxygen into the other donor
Synonyms: AntDO, anthranilate hydroxylase, anthranilic acid hydroxylase, anthranilic hydroxylase, two-component anthranilate 1,2-dioxygenase
KEGG pathways: Aminobenzoate degradation; Microbial metabolism in diverse environments
MetaCyc pathways: 2-nitrobenzoate degradation II; anthranilate degradation I (aerobic)

Protein in Acinetobacter sp.: derived from BD413 [Bundy 1998, Eby 2001]; studied in [Beharry 2003]
Natural substrates and products in Acinetobacter sp.: anthranilic acid + NAD(P)H + O2 + H2O -> catechol + CO2 + NAD(P)+ + NH3 [Bundy 1998, Eby 2001]; anthranilic acid + NAD(P)H + O2 + H2O -> catechol + CO2 + NAD(P)+ + NH3 (initial step in aerobic degradation of aromatic compounds, enables growth on anthranilate as sole carbon source) [Beharry 2003]
Substrates and products in Acinetobacter sp.: anthranilic acid + NADH + O2 + H2O -> catechol + CO2 + NAD+ + NH3 [Beharry 2003]
Cofactors in Acinetobacter sp.: iron-sulfur centre (proximal Rieske [2Fe-2S] center) [Beharry 2003]; NADH [Beharry 2003]; NADPH [Beharry 2003]
Variants in Acinetobacter sp.: D218A (no activity) [Beharry 2003]; D218E (no activity) [Beharry 2003]; D218N (no activity) [Beharry 2003]
Subunits in Acinetobacter sp.: trimer (1 * 19000 + 1 * 39000 + 1 * 54000, DNA-sequence) [Bundy 1998]; hexamer (apha, beta, 3 * 52000 + 3 * 24000, SDS-PAGE, native mass by gel filtration) [Beharry 2003]
Molecular weight in Acinetobacter sp.: 19000 Da (1 * 19000 + 1 * 39000 + 1 * 54000, DNA-sequence) [Bundy 1998]; 39000 Da (1 * 19000 + 1 * 39000 + 1 * 54000, DNA-sequence) [Bundy 1998]; 54000 Da (1 * 19000 + 1 * 39000 + 1 * 54000, DNA-sequence) [Bundy 1998]; 24000 Da (apha, beta, 3 * 52000 + 3 * 24000, SDS-PAGE, native mass by gel filtration) [Beharry 2003]; 52000 Da (apha, beta, 3 * 52000 + 3 * 24000, SDS-PAGE, native mass by gel filtration) [Beharry 2003]; 220000 Da (gel filtration, wild type and mutant enzymes) [Beharry 2003]
pH range in Acinetobacter sp.: oxygenase component completely inactive at pH 9 [Beharry 2003]
Cloning in Acinetobacter sp.: clustered antABC genes from ADP1 chromosome encodes anthranilate dioxygenase [Bundy 1998, Eby 2001]; expressed in Escherichia coli [Eby 2001]; expression of mutant enzymes in Escherichia coli BL21-Codon Plus [Beharry 2003]
Purification in Acinetobacter sp.: recombinant protein, expressed in Escherichia coli [Eby 2001]; wild type and mutant enzymes [Beharry 2003]
Names used in Acinetobacter sp.: two-component anthranilate 1,2-dioxygenase [Eby 2001]

Protein in Burkholderia cepacia: andAd (Q84BZ2), andAc (Q84BZ3) (andAd (Q84BZ2): small subunit; three component type of enzyme; andAc (Q84BZ3): large subunit; three component type of enzyme) [Chang 2003]
Natural substrates and products in Burkholderia cepacia: anthranilic acid + alanine + O2 -> catechol + CO2 + NH3 + ? (involved in the tryptophan degradation pathway) [Chang 2003]; anthranilic acid + NAD(P)H + O2 + H2O -> catechol + CO2 + NAD(P)+ + NH3 (involved in the tryptophan degradation pathway) [Chang 2003]
Substrates and products in Burkholderia cepacia: anthranilic acid + alanine + O2 -> ? [Chang 2003]; anthranilic acid + NAD(P)H + O2 + H2O -> catechol + CO2 + NAD(P)+ + NH3 [Chang 2003]; benzoate + NAD(P)H + O2 + H2O -> benzoate dihydrodiol + ? (poor substrate) [Chang 2003]; salicylic acid + NAD(P)H + O2 + H2O -> ? [Chang 2003]
Cofactors in Burkholderia cepacia: iron-sulfur centre (proximal Rieske [2Fe-2S] center) [Chang 2003]; NADH [Chang 2003]; NADPH [Chang 2003]
Molecular weight in Burkholderia cepacia: 18900 Da (AndAd, product of ORF4, calculated from deduced amino acid sequence) [Chang 2003]; 48000 Da (AndAc, product of ORF3, calculated from deduced amino acid sequence) [Chang 2003]
Cloning in Burkholderia cepacia: expressed in Escherichia coli TOP10F' [Chang 2003]

Protein in Pseudomonas fluorescens: No.23 (ATCC 11250) [Taniuchi 1964]
Natural substrates and products in Pseudomonas fluorescens: anthranilic acid + NAD(P)H + O2 + H2O -> catechol + CO2 + NAD(P)+ + NH3 [Taniuchi 1964]
Substrates and products in Pseudomonas fluorescens: 2,3-dihydroxybenzoic acid + NAD(P)H + O2 + H2O -> ? [Taniuchi 1964]; catechol + O2 + NAD(P)H + H2O -> ? [Taniuchi 1964]; salicylic acid and o-aminophenol are no substrates [Taniuchi 1964]; protocatechuic acid + NAD(P)H + O2 + H2O -> ? [Taniuchi 1964]
Cofactors in Pseudomonas fluorescens: NADH [Taniuchi 1964]; NADPH (NAD+ + NADP+ do not replace NADH or NADPH) [Taniuchi 1964]
Inhibitors (-) in Pseudomonas fluorescens: HgCl2 [Taniuchi 1964]; p-chloromercuribenzoate [Taniuchi 1964]
pH optimum in Pseudomonas fluorescens: 7.5 [Taniuchi 1964]
Purification in Pseudomonas fluorescens: partially [Taniuchi 1964]

Protein in Pseudomonas aeruginosa: studied in [Roenberg 1971, Balderas-Hernandez 2014]
Natural substrates and products in Pseudomonas aeruginosa: anthranilic acid + NAD(P)H + O2 + H2O -> catechol + CO2 + NAD(P)+ + NH3 [Roenberg 1971]; anthranilate + NADPH + H+ + O2 -> catechol + CO2 + NADP+ + NH3 [Balderas-Hernandez 2014]
Cofactors in Pseudomonas aeruginosa: NADPH [Balderas-Hernandez 2014]
Cloning in Pseudomonas aeruginosa: expressed in Escherichia coli W3110 trpD9923 cells [Balderas-Hernandez 2014]
Names used in Pseudomonas aeruginosa: AntDO [Balderas-Hernandez 2014]

Protein in Burkholderia cepacia DBO1 / ATCC 29424: andAd (Q84BZ2), andAc (Q84BZ3) (andAd (Q84BZ2): small subunit; three component type of enzyme; andAc (Q84BZ3): large subunit; three component type of enzyme) [Chang 2003]
Natural substrates and products in Burkholderia cepacia DBO1 / ATCC 29424: anthranilic acid + alanine + O2 -> catechol + CO2 + NH3 + ? (involved in the tryptophan degradation pathway) [Chang 2003]; anthranilic acid + NAD(P)H + O2 + H2O -> catechol + CO2 + NAD(P)+ + NH3 (involved in the tryptophan degradation pathway) [Chang 2003]
Substrates and products in Burkholderia cepacia DBO1 / ATCC 29424: anthranilic acid + alanine + O2 -> ? [Chang 2003]; anthranilic acid + NAD(P)H + O2 + H2O -> catechol + CO2 + NAD(P)+ + NH3 [Chang 2003]; benzoate + NAD(P)H + O2 + H2O -> benzoate dihydrodiol + ? (poor substrate) [Chang 2003]

Protein in Pseudomonas resinovorans: two component type of enzyme [Urata 2004]
Natural substrates and products in Pseudomonas resinovorans: anthranilic acid + NAD(P)H + O2 + H2O -> catechol + CO2 + NAD(P)+ + NH3 (initial step in aerobic degradation of aromatic compounds) [Urata 2004]
Substrates and products in Pseudomonas resinovorans: anthranilic acid + NAD(P)H + O2 + H2O -> catechol + CO2 + NAD(P)+ + NH3 [Urata 2004]
Cofactors in Pseudomonas resinovorans: iron-sulfur centre (proximal Rieske [2Fe-2S] center) [Urata 2004]; NADH [Urata 2004]; NADPH [Urata 2004]

Protein in Acinetobacter sp. ADP1: derived from BD413 [Bundy 1998, Eby 2001]; studied in [Beharry 2003]
Natural substrates and products in Acinetobacter sp. ADP1: anthranilic acid + NAD(P)H + O2 + H2O -> catechol + CO2 + NAD(P)+ + NH3 [Bundy 1998, Eby 2001]; anthranilic acid + NAD(P)H + O2 + H2O -> catechol + CO2 + NAD(P)+ + NH3 (initial step in aerobic degradation of aromatic compounds, enables growth on anthranilate as sole carbon source) [Beharry 2003]
Substrates and products in Acinetobacter sp. ADP1: anthranilic acid + NADH + O2 + H2O -> catechol + CO2 + NAD+ + NH3 [Beharry 2003]

Protein in Pseudomonas sp.: studied in [Bundy 1998, Eby 2001]
Natural substrates and products in Pseudomonas sp.: anthranilic acid + NAD(P)H + O2 + H2O -> catechol + CO2 + NAD(P)+ + NH3 [Bundy 1998, Eby 2001]
Metals and ions in Pseudomonas sp.: Fe2+ (required) [Bundy 1998]

Protein in Pseudomonas chlororaphis subsp. aureofaciens: wild-type ATCC 15926, ATCC 29574 [Salcher 1980]
Natural substrates and products in Pseudomonas chlororaphis subsp. aureofaciens: anthranilic acid + NAD(P)H + O2 + H2O -> catechol + CO2 + NAD(P)+ + NH3 [Salcher 1980]
KM in Pseudomonas chlororaphis subsp. aureofaciens: 0.12 mM for anthranilate [Salcher 1980]

Protein in Pseudomonas resinovorans CA10: two component type of enzyme [Urata 2004]
Natural substrates and products in Pseudomonas resinovorans CA10: anthranilic acid + NAD(P)H + O2 + H2O -> catechol + CO2 + NAD(P)+ + NH3 (initial step in aerobic degradation of aromatic compounds) [Urata 2004]
Substrates and products in Pseudomonas resinovorans CA10: anthranilic acid + NAD(P)H + O2 + H2O -> catechol + CO2 + NAD(P)+ + NH3 [Urata 2004]

Protein in Acinetobacter calcoaceticus: studied in [Wheels 1972]
Natural substrates and products in Acinetobacter calcoaceticus: anthranilic acid + NAD(P)H + O2 + H2O -> catechol + CO2 + NAD(P)+ + NH3 [Wheels 1972]

Protein in Paraburkholderia terrae: KU-15 [Iwaki 2007]

References:
[Bundy 1998] Bundy, B.M.; Campbell, A.L.; Neidle, E.L. Similarities between the antABC-encoded anthranilate dioxygenase and the benABC-encoded benzoate dioxygenase of Acinetobacter sp. strain ADP1 (1998), J. Bacteriol., 180, 4466-4474.
[Taniuchi 1964] Taniuchi, H.; Hatanaka, M.; Kuno, S.; Hayaishi, O.; Nakajima, M.; Kurihara, N. Enzymatic formation of catechol from anthranilic acid (1964), J. Biol. Chem., 239, 2204-2211.
[Roenberg 1971] Roenberg, S.L.; Hegeman, G.D. Genetics of the mandelate pathway in Pseudomonas aeruginosa (1971), J. Bacteriol., 108, 1270-1276.
[Wheels 1972] Wheels, M.L. Regulation of the synthesis of enzymes of tryptophan dissimilation in Acinetobacter calcoaceticus (1972), Arch. Mikrobiol., 87, 1-9.
[Salcher 1980] Salcher, O.; Lingens, F. Metabolism of tryptophan by Pseudomonas aureofaciens and its relationship to pyrrolnitrin biosynthesis (1980), J. Gen. Microbiol., 121, 465-471.
[Eby 2001] Eby, D.M.; Beharry, Z.M.; Coulter, E.D.; Kurtz, D.M., Jr.; Neidle, E.L. Characterization and evolution of anthranilate 1,2-dioxygenase from Acinetobacter sp. strain ADP1 (2001), J. Bacteriol., 183, 109-118.
[Beharry 2003] Beharry, Z.M.; Eby, D.M.; Coulter, E.D.; Viswanathan, R.; Neidle, E.L.; Phillips, R.S.; Kurtz, D.M., Jr. Histidine ligand protonation and redox potential in the Rieske dioxygenases: Role of a conserved aspartate in anthranilate 1,2-Dioxygenase (2003), Biochemistry, 42, 13625-13636.
[Chang 2003] Chang, H.K.; Mohseni, P.; Zylstra, G.J. Characterization and regulation of the genes for a novel anthranilate 1,2-dioxygenase from Burkholderia cepacia DBO1 (2003), J. Bacteriol., 185, 5871-5881.
[Urata 2004] Urata, M.; Miyakoshi, M.; Kai, S.; Maeda, K.; Habe, H.; Omori, T.; Yamane, H.; Nojiri, H. Transcriptional regulation of the ant operon, encoding two-component anthranilate 1,2-dioxygenase, on the carbazole-degradative plasmid pCAR1 of Pseudomonas resinovorans strain CA10 (2004), J. Bacteriol., 186, 6815-6823.
[Iwaki 2007] Iwaki, H.; Hasegawa, Y. Degradation of 2-nitrobenzoate by Burkholderia terrae strain KU-15 (2007), Biosci. Biotechnol. Biochem., 71, 145-151.
[Balderas-Hernandez 2014] Balderas-Hernandez, V.; Trevino-Quintanilla, L.; Hernandez-Chavez, G.; Martinez, A.; Bolivar, F.; Gosset, G. Catechol biosynthesis from glucose in Escherichia coli anthranilate-overproducer strains by heterologous expression of anthranilate 1,2-dioxygenase from Pseudomonas aeruginosa PAO1 (2014), Microb. Cell Fact., 13, 136 .